Mutation-caused aberrant Htt to extrinsic apoptotic pathway
KEGG network element N00983, Homo sapiens
Type: Variant

Definition:
HTT* // (HIP1+IFT57) -> CASP8 -> CASP3

Steps:
1) HTT* has lost its interaction with (HIP1+IFT57).
2) (HIP1+IFT57) activates CASP8.
3) CASP8 activates CASP3.

Variants:
- 3064v1 (HTT*)  HTT mutation

Genes:
- HTT; huntingtin (GeneID 3064)
- HIP1; huntingtin interacting protein 1 (GeneID 3092)
- IFT57; intraflagellar transport 57 (GeneID 55081)
- CASP8; caspase 8 (GeneID 841)
- CASP3; caspase 3 (GeneID 836)

Network maps:
- Apoptosis (nt06414)
- Huntington disease (nt06461)

Pathways:
- Huntington disease (hsa05016)

Diseases:
- Huntington disease (H00059)

References:
- Mattson MP. Accomplices to neuronal death. Nature 415:377-9 (2002) PMID:11807533
- Gervais FG et al. Recruitment and activation of caspase-8 by the Huntingtin-interacting protein Hip-1 and a novel partner Hippi. Nat Cell Biol 4:95-105 (2002) PMID:11788820
